Automatic matches of the figure's words to Homo sapiens gene names (unchecked): MAPK9, MAPK8, MAPK14, MAP2K4, MAPK3, MAP2K6, MAP2K7, PRAME, MAPK1, MAT1A, APOO, MAPK11, MAPK10, MAPK12, MAP2K5, MAP2K3, MAPK13

Caption: Interrelationship among signaling pathway, gene regulatory network and metabolic pathway in a cell. Cell starts to recognize and receive the signals by activating the membrane receptors, responding to the stimulus of the changes in the outside environment. The receptors can help transmit the signal outside the cell membrane into the signaling pathway inside the cell, activating a series of biochemical reactions. Take the MAPK signaling pathway in yeast (Top-right) from KEGG [] as example, the signaling pathway is initialized by the stimuli of peptide mating pheromones, which are Mat-alpha and MatA, then the receptor Ste2 or Ste3 connects the peptide mating pheromone and activates the MAPK signal transduction cascades. The signaling cascade will finally produce the protein kinases that can enter the nucleus and activate the gene transcription by binding the transcription factors onto promoters of DNA. In the example of cell cycle yeast pathway (Bottom-left), the Cln3-Cdc28 protein kinases activate the transcription factors SBF and MNF, which regulate the Cln1/2 gene expression. The gene regulatory network can control the gene expression levels of mRNA by activating the transcription factors, and further translate the mRNA into proteins. Specific proteins, called enzymes, will participate in the metabolic pathway and catalyze a series of biochemical reactions by converting substrates into products, in which the product of one reaction becomes the substrate of next reactions. In the Glycolysis/Gluconeogenesis pathway (Bottom-right), experiments [] showed the regulators identified in cell cycle also regulated the metabolic enzymes to catalyze the cellular metabolism. (A colour version of this figure is available online at: http://bfg.oxfordjournals.org)
Paper: An overview of bioinformatics methods for modeling biological pathways in yeast. Jie Hou, et al. Brief Funct Genomics. 2016 Mar;15(2):95-108. PMC5065356, F1
Pathway figure: Interrelationship among signaling pathway, gene regulatory network and metabolic pathway in a cell
